Synthesis of bio-based N-containing compounds from biomass
Synthesis of bio-based N-containing compounds from biomass. Jianwei Ji, et al. Natl Sci Rev. 2025 Nov;12(11). PMC12636462, F6

(a) The pathway of phenazine 79 synthesis from catechol; (b) synthesis of product 93 from lignin-derived 4-propylguaiacol

Possible Homo sapiens genes, matched automatically to the figure's text: PDC, PC, NHS
